Pathway figure: Mechanistic model depicting how IFP is involved in OA pathogenesis
Paper: Infrapatellar Fat Pad and Knee Osteoarthritis. Ni Zeng, et al. Aging Dis. 2020 Oct;11(5):1317-1328. PMC7505265, F1

Caption: A mechanistic model depicting how IFP is involved in OA pathogenesis. It is supposed that the IFP may be involved in the local inflammation state and/or that it might interact with other periarticular tissues, thus contributing to the development of KOA. (A). IFP may interact with cartilage, synovial membrane and subchondral bone. IFP may interact with the synovial tissue through affecting the inflammatory response and promoting the fibrosis of the synovial cells. In parallel, IFP plays either a deleterious or a protective role on cartilage by altering the expression of IL-6 or leptin or MMPs. While the influence of IFP on subchondral bone has not yet been investigated clear, IFP may interact with subchondral bone through Wnt signaling pathway. Reciprocally, these joint tissues could also modulate the IFP. (B). Many factors such as obesity, bone fracture, and aging are related to abnormal loading or abnormal cartilage, and eventually lead to cartilage injury. Then, the immune response of IFP may be activated by the cartilage specific autoantigens. The immunophenotype of immune cells of IFP is related to inflammatory phenotype of IFP, which is the potential mechanisms of the involvement of IFP in the development of OA. Macrophages consist of is type M1 and M2 macrophage. PPARγ-regulated genes are upregulated in M2 macrophage. Macrophages can interact with T cells and adipocytes to participate in local inflammation state. First, CD4 ?T cell also called Th cells, it contains two subtypes named Th1 and Th2. The balance between type Th1 and Th2 type signals may affect the recruitment and activation of macrophages in the adipose tissue, resulting in pathogenic and inflammatory conditions or non-inflammatory and protective environments. Then, adipocytes secrete fatty acids and fatty acid derivatives which are highly immune-regulated, to modulate the phenotype of macrophages and CD4+T cells. Moreover, CD8+ T present a higher level of activation in the IFP, and the activated CD8+ T cells in IFP may recruited into the tissues by preactivated circulating peripheral blood. In addition, CD8+T cells may modulate matrix turnover, and thus contribute to the development of OA by up-regulating TIMP-1. These activated immune cells and adipocytes alter the inflammatory phenotype of IFP, participate in the local inflammation of the whole joint, and ultimately lead to KOA. Short title of the first figure. The figure caption should begin with a title (an overall descriptive statement of the figure) followed by additional text. The legends should be placed immediately after each figure.
